A KEGG ortholog group

The ortholog described above: krueppel-like factor 10/11
KEGG ortholog K09209
Symbol: KLF10_11, TIEG

[Genes in model organisms]
- Homo sapiens (human): KLF10, KLF11
- Mus musculus (house mouse): Klf11, Klf10
